An enzyme

Reaction:
* (2S,3S)-2,3-dihydro-2,3-dihydroxybenzoate + NAD+ = 2,3-dihydroxybenzoate + NADH + H+

Reactions in KEGG:
* (2S,3S)-2,3-Dihydro-2,3-dihydroxybenzoate + NAD+ <=> 2,3-Dihydroxybenzoate + NADH + H+ (R01505)

Substrates:
* (2S,3S)-2,3-dihydro-2,3-dihydroxybenzoate; NAD+

Products:
* 2,3-dihydroxybenzoate; NADH; H+

Pathways:
* Biosynthesis of siderophore group nonribosomal peptides (map01053)
* Biosynthesis of secondary metabolites (map01110)

The enzyme described above: 2,3-dihydro-2,3-dihydroxybenzoate dehydrogenase
EC 1.3.1.28
Class: Oxidoreductases > Acting on the CH-CH group of donors > With NAD+ or NADP+ as acceptor
Systematic name: (2S,3S)-2,3-dihydro-2,3-dihydroxybenzoate:NAD+ oxidoreductase
Also called: 2,3-DHB dehydrogenase; 2,3-dihydro-2,3-dihydroxybenzoate:NAD+ oxidoreductase

Orthologs:
* 2,3-dihydro-2,3-dihydroxybenzoate dehydrogenase (entA, K00216): E. coli entA

History:
* EC 1.3.1.28 created 1972 as EC 1.1.1.109, transferred 1976 to EC 1.3.1.28

References:
* Young IG and Gibson F. Regulation of the enzymes involved in the biosynthesis of 2,3-dihydroxybenzoic acid in Aerobacter aerogenes and Escherichia coli. Biochim Biophys Acta 177:401-11 (1969) PMID:4306838
